Meckel syndrome type 1 protein
KEGG ortholog K19332
Symbol: MKS1

Diseases:
- Meckel syndrome (H00261)
- Bardet-Biedl syndrome (H00418)
- Joubert syndrome and related disorders (H00530)

Functional classification:
- KEGG Orthology (KO) > Brite Hierarchies > Protein families: signaling and cellular processes > Cilium and associated proteins
- Cilium and associated proteins > Primary cilia and associated proteins > MKS complex

Genes in model organisms:
- Homo sapiens (human): MKS1
- Mus musculus (house mouse): Mks1
- Drosophila melanogaster (fruit fly): Mks1
- Caenorhabditis elegans (nematode): mks-1
- Rattus norvegicus (rat): Mks1
- Danio rerio (zebrafish): mks1

References:
- Dawe HR et al. The Meckel-Gruber Syndrome proteins MKS1 and meckelin interact and are required for primary cilium formation. Hum Mol Genet 16:173-86 (2007) doi:10.1093/hmg/ddl459
- Tammachote R et al. Ciliary and centrosomal defects associated with mutation and depletion of the Meckel syndrome genes MKS1 and MKS3. Hum Mol Genet 18:3311-23 (2009) doi:10.1093/hmg/ddp272
